BUB3 (Homo sapiens): relations recorded in PhosphoSitePlus

BUB3 has its phosphorylation controlled by ATM [PMID 35085551]; BUB1 [PMID 20057499]; MAPK14 [PMID 15302935, 18452278, 18669648, 19664994, 22067460, 23186163 and 7 more]; PKM [PMID 16946300, 24316223, 25814448].